MNXR189537: GTP 7,8-8,9-dihydrolase Folate biosynthesis

Reaction: GTP (MNXM1103553) + 4 H(+) (MNXM1) + H2O (WATER) = Formamidopyrimidine nucleoside triphosphate (MNXM1103590)
Mass and charge balanced.
EC numbers: 3.5.4.16 (GTP cyclohydrolase I)

The same reaction in each source database:
- BiGG r0120 (GTP 7,8-8,9-dihydrolase Folate biosynthesis): Formamidopyrimidine nucleoside triphosphate = GTP C10H12N5O14P3 + 4 H+ + H2O H2O
- KEGG R00428 (GTP 8,9-hydrolase): GTP + H2O <=> Formamidopyrimidine nucleoside triphosphate
- ModelSEED rxn00302 (GTP 8,9-hydrolase; R00428): H2O + GTP = H+ + Formamidopyrimidine nucleoside triphosphate
- VMH r0120: Water + GTP => Formamidopyrimidine nucleoside triphosphate
- VMH r0121: Water + GTP => Formamidopyrimidine nucleoside triphosphate
